Organism: Geobacillus kaustophilus (strain HTA426)

Sub-pathway: D-glyceraldehyde 3-phosphate and acetaldehyde from 2-deoxy-alpha-D-ribose 1-phosphate
Step 1 of 2: Phosphopentomutase, gene deoB (GK2314), UniProt Q5KXI7, EC 5.4.2.7
  2-deoxy-alpha-D-ribose 1-phosphate = 2-deoxy-D-ribose 5-phosphate [RHEA:27658]
  alpha-D-ribose 1-phosphate = D-ribose 5-phosphate [RHEA:18793]
  Cofactors: Mn(2+)
  Location: Cytoplasm
  Evidence for the pathway: by sequence model
Step 2 of 2: Deoxyribose-phosphate aldolase, gene deoC (GK2499), UniProt Q5KX02, EC 4.1.2.4
  2-deoxy-D-ribose 5-phosphate = D-glyceraldehyde 3-phosphate + acetaldehyde [RHEA:12821]
  Location: Cytoplasm
  Evidence for the pathway: by sequence model

Pathway: 2-deoxy-D-ribose 1-phosphate degradation (carbohydrate degradation) in Geobacillus kaustophilus (strain HTA426).
